MNXR135155: progesterone,reduced ferredoxin:oxygen oxidoreductase (11-hydroxylating)

Reaction: 11beta-hydroxyprogesterone (MNXM1369116) + an oxidized ferredoxin [iron-sulfur] cluster (MNXM178) + H2O (WATER) = a reduced ferredoxin [iron-sulfur] cluster (MNXM169) + progesterone (MNXM730474) + O2 (MNXM735438)
Not balanced or not checked.
Compounds:
- 11beta-hydroxyprogesterone (MNXM1369116; chebi:28247), C21H30O3, charge 0, SMILES CC(=O)[C@H]1CC[C@H]2[C@@H]3CCC4=CC(=O)CC[C@]4(C)[C@H]3[C@@H](O)C[C@]12C
- an oxidized ferredoxin [iron-sulfur] cluster (MNXM178; metacycM:Oxidized-ferredoxins), Fe2S2*8, charge 2, SMILES [*][*][Fe+3]1([*][*])[S-2][Fe+3]([*][*])([*][*])[S-2]1
- H2O (WATER; mnx:WATER), H2O, charge 0, SMILES [H]O[H]
- a reduced ferredoxin [iron-sulfur] cluster (MNXM169; metacycM:Reduced-ferredoxins), Fe2S2*8, charge 1, SMILES [*][*][Fe+2]1([*][*])[S-2][Fe+3]([*][*])([*][*])[S-2]1
- progesterone (MNXM730474; chebi:17026), C21H30O2, charge 0, SMILES CC(=O)[C@H]1CC[C@H]2[C@@H]3CCC4=CC(=O)CC[C@]4(C)[C@H]3CC[C@]12C
- O2 (MNXM735438; chebi:15379), O2, charge 0, SMILES O=O
EC numbers: 1.14.15.4 (steroid 11beta-monooxygenase)

The same reaction in each source database:
- ModelSEED rxn06133 (progesterone,reduced ferredoxin:oxygen oxidoreductase (11-hydroxylating); Progesterone,reduced ferredoxin:oxygen oxidoreductase; R02218): O2 + 2 H+ + Progesterone + Reducedferredoxin = H2O + 11beta-Hydroxyprogesterone + Oxidizedferredoxin
